EC 1.1.1.205: IMP dehydrogenase

Reaction catalysed:
- IMP + NAD(+) + H2O = XMP + NADH + H(+)
Other names: IMP oxidoreductase; inosinate dehydrogenase; inosine 5'-monophosphate dehydrogenase; inosine monophosphate oxidoreductase; inosinic acid dehydrogenase
Comments:
- The enzyme acts on the hydroxy group of the hydrated derivative of the substrate.
- Formerly EC 1.2.1.14.
Class: Oxidoreductases (EC 1.-.-.-) > Acting on the CH-OH group of donors (EC 1.1.-.-) > With NAD(+) or NADP(+) as acceptor (EC 1.1.1.-)
Rhea reactions: IMP + NAD(+) + H2O = XMP + NADH + H(+) (RHEA:11708)
Cofactors recorded on its proteins: K(+) (89)
Pathways recorded on its proteins:
- Purine metabolism; XMP biosynthesis via de novo pathway; XMP from IMP (88)
- Secondary metabolite biosynthesis; terpenoid biosynthesis (1)

Swiss-Prot proteins (89 in 77 organisms):
- Acinetobacter calcoaceticus: guaB (P31002)
- Aquifex aeolicus (strain VF5): guaB (O67820)
- Arabidopsis thaliana (Mouse-ear cress): IMPDH (P47996), At1g16350 (Q9SA34)
- Aspergillus fumigatus (strain ATCC MYA-4609 / CBS 101355 / FGSC A1100 / Af293) (Neosartorya fumigata): AFUA_2G03610 (Q4WHZ9)
- Bacillus subtilis (strain 168): guaB (P21879)
- Bifidobacterium longum (strain NCC 2705): guaB (Q8G3N6)
- Borreliella burgdorferi (strain ATCC 35210 / DSM 4680 / CIP 102532 / B31) (Borrelia burgdorferi): guaB (P49058)
- Bos taurus (Bovine): IMPDH1 (A0JNA3), IMPDH2 (Q3SWY3)
- Caenorhabditis elegans: T22D1.3 (Q9GZH3)
- Candida albicans (Yeast): IMH3 (O00086)
- Candida albicans (strain SC5314 / ATCC MYA-2876) (Yeast): IMH3 (Q59Q46)
- Chlorobaculum parvum (strain DSM 263 / NCIMB 8327) (Chlorobium vibrioforme subsp. thiosulfatophilum): guaB (O50316)
- Chlorobaculum tepidum (strain ATCC 49652 / DSM 12025 / NBRC 103806 / TLS) (Chlorobium tepidum): guaB (Q8KCW4)
- Cricetulus griseus (Chinese hamster) (Cricetulus barabensis griseus): IMPDH2 (P12269)
- Cryptococcus deneoformans (strain JEC21 / ATCC MYA-565) (Cryptococcus neoformans var. neoformans serotype D): CNA04240 (Q5KP44)
- Cryptosporidium parvum: 56k.02 (Q8T6T2)
- Danio rerio (Zebrafish) (Brachydanio rerio): impdh1a (Q6GMG5), impdh2 (B0UXP9), impdh1b (Q5RGV1)
- Dictyostelium discoideum (Social amoeba): impdh (Q54QQ0)
- Drosophila melanogaster (Fruit fly): ras (Q07152)
- Escherichia coli (strain K12): guaB (P0ADG7)
- Escherichia coli O157:H7: guaB (P0ADG8)
- Haemophilus influenzae (strain ATCC 51907 / DSM 11121 / KW20 / Rd): guaB (P44334)
- Halalkalibacterium halodurans (strain ATCC BAA-125 / DSM 18197 / FERM 7344 / JCM 9153 / C-125) (Bacillus halodurans): guaB (Q9KGN8)
- Halobacterium salinarum (strain ATCC 700922 / JCM 11081 / NRC-1) (Halobacterium halobium): guaB (Q9HQU4)
- Helicobacter pylori (strain ATCC 700392 / 26695) (Campylobacter pylori): guaB (P56088)
- Helicobacter pylori (strain J99 / ATCC 700824) (Campylobacter pylori J99): guaB (Q9ZL14)
- Homo sapiens (Human): IMPDH1 (P20839), IMPDH2 (P12268)
- Korarchaeum cryptofilum (strain OPF8): guaB (B1L5U5)
- Leishmania donovani: P21620
- Leptospira interrogans serogroup Icterohaemorrhagiae serovar Lai (strain 56601): guaB (Q8F4Q4)
- Methanocaldococcus jannaschii (strain ATCC 43067 / DSM 2661 / JAL-1 / JCM 10045 / NBRC 100440) (Methanococcus jannaschii): guaB (Q59011)
- Mus musculus (Mouse): Impdh1 (P50096), Impdh2 (P24547)
- Mycobacterium bovis (strain ATCC BAA-935 / AF2122/97): guaB (P65168)
- Mycobacterium leprae (strain TN): guaB (Q49729)
- Mycobacterium tuberculosis (strain ATCC 25618 / H37Rv): guaB (P9WKI7)
- Mycobacterium tuberculosis (strain CDC 1551 / Oshkosh): guaB (P9WKI6)
- Neurospora crassa (strain ATCC 24698 / 74-OR23-1A / CBS 708.71 / DSM 1257 / FGSC 987): NCU03117 (Q7SFX7)
- Nitrosopumilus maritimus (strain SCM1): guaB (A9A5Y7)
- Pasteurella multocida (strain Pm70): guaB (Q9L6B7)
- Penicillium brevicompactum: mpaF' (A0A0B5L585), mpaF (F1DBB2)
- Penicillium roqueforti (strain FM164): mpaF (W6QIT2)
- Pneumocystis carinii: GUA1 (Q12658)
- Pyrococcus abyssi (strain GE5 / Orsay): guaB (Q9UY49)
- Pyrococcus furiosus (strain ATCC 43587 / DSM 3638 / JCM 8422 / Vc1): guaB (P42851)
- Pyrococcus horikoshii (strain ATCC 700860 / DSM 12428 / JCM 9974 / NBRC 100139 / OT-3): guaB (O58045)
- Rattus norvegicus (Rat): Impdh1 (D3ZLZ7), Impdh2 (E9PU28)
- Rhizobium tropici: guaB (Q9KH33)
- Rhodopirellula baltica (strain DSM 10527 / NCIMB 13988 / SH1): guaB (Q7UJL3)
- Saccharomyces cerevisiae (strain ATCC 204508 / S288c) (Baker's yeast): IMD1 (P39567), IMD2 (P38697), IMD3 (P50095), IMD4 (P50094)
- Schizosaccharomyces pombe (strain 972 / ATCC 24843) (Fission yeast): gua1 (O14344)
- Shigella flexneri: guaB (P0ADG9)
- Staphylococcus aureus (strain COL): guaB (Q5HIQ7)
- Staphylococcus aureus (strain MRSA252): guaB (Q6GJQ7)
- Staphylococcus aureus (strain MSSA476): guaB (Q6GC82)
- Staphylococcus aureus (strain MW2): guaB (Q8NY70)
- Staphylococcus aureus (strain Mu50 / ATCC 700699): guaB (P65169)
- Staphylococcus aureus (strain N315): guaB (P99106)
- Staphylococcus aureus (strain NCTC 8325 / PS 47): guaB (Q2G0Y7)
- Staphylococcus aureus (strain USA300): guaB (Q2FJM6)
- Staphylococcus aureus (strain bovine RF122 / ET3-1): guaB (Q2YVL6)
- Staphylococcus epidermidis (strain ATCC 12228 / FDA PCI 1200): guaB (Q8CMQ7)
- Staphylococcus epidermidis (strain ATCC 35984 / DSM 28319 / BCRC 17069 / CCUG 31568 / BM 3577 / RP62A): guaB (Q5HRX2)
- Staphylococcus haemolyticus (strain JCSC1435): guaB (Q4L385)
- Staphylococcus saprophyticus subsp. saprophyticus (strain ATCC 15305 / DSM 20229 / NCIMB 8711 / NCTC 7292 / S-41): guaB (Q49UU8)
- Streptococcus pyogenes: guaB (P0C0H6)
- Streptococcus pyogenes serotype M1: guaB (P0C0H7)
- Streptococcus pyogenes serotype M18 (strain MGAS8232): guaB (P68839)
- Streptococcus pyogenes serotype M3 (strain ATCC BAA-595 / MGAS315): guaB (P0DB88)
- Streptococcus pyogenes serotype M3 (strain SSI-1): guaB (P0DB89)
- Streptococcus pyogenes serotype M6 (strain ATCC BAA-946 / MGAS10394): guaB (Q5X9A3)
- Thermoplasma acidophilum (strain ATCC 25905 / DSM 1728 / JCM 9062 / NBRC 15155 / AMRC-C165): guaB (Q9HLK8)
- Toxoplasma gondii: Q4VRV8
- Tritrichomonas foetus (Trichomonas foetus) (Tritrichomonas suis): IMPDH (P50097)
- Trypanosoma brucei brucei: P50098
- Vigna unguiculata (Cowpea): impdh (Q84XA3)
- Xenopus tropicalis (Western clawed frog) (Silurana tropicalis): impdh1 (F6S675), impdh2 (F7CYY5)
- Yersinia pestis: guaB (Q0WD32)
